Tetrahydroisoquinolines
Homo sapiens, Comparative Toxicogenomics Database, MeSH D044005

Tetrahydroisoquinolines results in decreased phosphorylation of protein:
- AKT1, MAPK1, MAPK3 (PMID 30342220)

Tetrahydroisoquinolines results in increased cleavage of protein:
- CASP3, PARP1 (PMID 30342220)

Effects on cell and tissue processes:
- Tetrahydroisoquinolines results in increased apoptotic process, in Blood, Cell Line, Tumor (PMID 30342220)
- Tetrahydroisoquinolines results in increased apoptotic process, in Stomach, Cell Line, Tumor (PMID 30342220)
- Tetrahydroisoquinolines results in increased lipid catabolic process, in Blood, Cell Line, Tumor (PMID 30342220)
- Tetrahydroisoquinolines results in increased lipid catabolic process, in Stomach, Cell Line, Tumor (PMID 30342220)
- Tetrahydroisoquinolines results in increased negative regulation of mitotic cell cycle, in Blood, Cell Line, Tumor (PMID 30342220)
- Tetrahydroisoquinolines results in increased negative regulation of mitotic cell cycle, in Stomach, Cell Line, Tumor (PMID 30342220)
- Tetrahydroisoquinolines results in increased reactive oxygen species biosynthetic process, in Blood, Cell Line, Tumor (PMID 30342220)
- Tetrahydroisoquinolines results in increased reactive oxygen species biosynthetic process, in Stomach, Cell Line, Tumor (PMID 30342220)
- Tetrahydroisoquinolines results in decreased superoxide dismutase activity, in Blood, Cell Line, Tumor (PMID 30342220)
- Tetrahydroisoquinolines results in decreased superoxide dismutase activity, in Stomach, Cell Line, Tumor (PMID 30342220)
